MNXR202129: reaction in the MetaNetX namespace

Reaction: UDP-alpha-D-galactose [side 1] + AMP [side 2] = UDP-alpha-D-galactose [side 2] + AMP [side 1]
Mass and charge balanced. Transport between compartments.

The same reaction in each source database:
- Rhea 74599: UDP-alpha-D-galactose(in) + AMP(out) = UDP-alpha-D-galactose(out) + AMP(in)
